L-lysine biosynthesis via DAP pathway in Acinetobacter baumannii (strain AB307-0294)

Class: Amino-acid biosynthesis

Sub-pathway: (S)-tetrahydrodipicolinate from L-aspartate
Step 4 of 4: 4-hydroxy-tetrahydrodipicolinate reductase, gene dapB (ABBFA_000038), UniProt B7GV10, EC 1.17.1.8
  (S)-2,3,4,5-tetrahydrodipicolinate + NAD(+) + H2O = (2S,4S)-4-hydroxy-2,3,4,5-tetrahydrodipicolinate + NADH + H(+) [RHEA:35323]
  (S)-2,3,4,5-tetrahydrodipicolinate + NADP(+) + H2O = (2S,4S)-4-hydroxy-2,3,4,5-tetrahydrodipicolinate + NADPH + H(+) [RHEA:35331]
  Location: Cytoplasm
  Function: Catalyzes the conversion of 4-hydroxy-tetrahydrodipicolinate (HTPA) to tetrahydrodipicolinate.
  Evidence for the pathway: by sequence model

Sub-pathway: LL-2,6-diaminopimelate from (S)-tetrahydrodipicolinate (succinylase route)
Step 1 of 3: 2,3,4,5-tetrahydropyridine-2,6-dicarboxylate N-succinyltransferase, gene dapD (ABBFA_000907), UniProt B7GYD0, EC 2.3.1.117
  (S)-2,3,4,5-tetrahydrodipicolinate + succinyl-CoA + H2O = (S)-2-succinylamino-6-oxoheptanedioate + CoA [RHEA:17325]
  Location: Cytoplasm
  Evidence for the pathway: by sequence model
Step 3 of 3: Succinyl-diaminopimelate desuccinylase, gene dapE (ABBFA_000655), UniProt B7GXA3, EC 3.5.1.18
  N-succinyl-(2S,6S)-2,6-diaminopimelate + H2O = (2S,6S)-2,6-diaminopimelate + succinate [RHEA:22608]
  Cofactors: Zn(2+), Co(2+)
  Evidence for the pathway: by sequence model

Sub-pathway: DL-2,6-diaminopimelate from LL-2,6-diaminopimelate
Step 1 of 1: Diaminopimelate epimerase, gene dapF (ABBFA_000848), UniProt B7GY71, EC 5.1.1.7
  (2S,6S)-2,6-diaminopimelate = meso-2,6-diaminopimelate [RHEA:15393]
  Location: Cytoplasm
  Evidence for the pathway: by sequence model
